Organism: Homo sapiens

Complexes listed under this subunit:
IHH, [this subunit] [PDB; PDB:3n1m, PDB:3n1p]
PTCH2_[this subunit]_transmembrane_receptor: [this subunit], PTCH2 [CellPhoneDB]

Subunit: BOC